MNXR171328: reaction in the MetaNetX namespace

Reaction: hydrogencarbonate (MNXM1094693) + butanoyl-CoA (MNXM1104300) + ATP (MNXM3) = H(+) (MNXM1) + ADP (MNXM40333) + (2R)-ethylmalonyl-CoA (MNXM91032) + phosphate (MNXM9)
Mass and charge balanced.
Compounds:
- hydrogencarbonate (MNXM1094693; chebi:17544), CHO3, charge -1, SMILES [H]OC(=O)[O-]
- butanoyl-CoA (MNXM1104300; chebi:57371), C25H38N7O17P3S, charge -4, SMILES CCCC(=O)SCCNC(=O)CCNC(=O)[C@H](O)C(C)(C)COP(=O)([O-])OP(=O)([O-])OC[C@H]1O[C@@H](N2C=NC3=C2N=CN=C3N)[C@H](O)[C@@H]1OP(=O)([O-])[O-]
- ATP (MNXM3; chebi:30616), C10H12N5O13P3, charge -4, SMILES NC1=NC=NC2=C1N=CN2[C@@H]1O[C@H](COP(=O)([O-])OP(=O)([O-])OP(=O)([O-])[O-])[C@@H](O)[C@H]1O
- H(+) (MNXM1; mnx:PROTON), H, charge 1, SMILES [H+]
- ADP (MNXM40333; chebi:456216), C10H12N5O10P2, charge -3, SMILES NC1=NC=NC2=C1N=CN2[C@@H]1O[C@H](COP(=O)([O-])OP(=O)([O-])[O-])[C@@H](O)[C@H]1O
- (2R)-ethylmalonyl-CoA (MNXM91032; chebi:85316), C26H37N7O19P3S, charge -5, SMILES CC[C@H](C(=O)[O-])C(=O)SCCNC(=O)CCNC(=O)[C@H](O)C(C)(C)COP(=O)([O-])OP(=O)([O-])OC[C@H]1O[C@@H](N2C=NC3=C2N=CN=C3N)[C@H](O)[C@@H]1OP(=O)([O-])[O-]
- phosphate (MNXM9; chebi:43474), HO4P, charge -2, SMILES [H]OP(=O)([O-])[O-]

The same reaction in each source database:
- Rhea 59536: butanoyl-CoA + hydrogencarbonate + ATP = (2R)-ethylmalonyl-CoA + ADP + phosphate + H(+)
